Drug: Ticarcillin (INN)
KEGG drug D08593
Also called: Ticillin [veterinary] (TN)

Properties
Formula: C15H16N2O6S2
Exact mass: 384.0450
Mol weight: 384.43

Efficacy
Antibacterial, Cell wall biosynthesis inhibitor

Targets
penicillin binding protein

Pathways of the targets
Peptidoglycan biosynthesis (ko00550)

Class
Antibacterial
DG01710  beta-Lactam antibiotic
DG01713  Penicillin skeleton group
DG01480  Penicillin
DG01780  Extended spectrum penicillin

Classification
Anatomical Therapeutic Chemical (ATC) classification > J ANTIINFECTIVES FOR SYSTEMIC USE > J01 ANTIBACTERIALS FOR SYSTEMIC USE > J01C BETA-LACTAM ANTIBACTERIALS, PENICILLINS > J01CA Penicillins with extended spectrum > J01CA13 Ticarcillin
Drug groups > Antibacterial > DG01710  beta-Lactam antibiotic > DG01713  Penicillin skeleton group > DG01480  Penicillin > DG00527  Ticarcillin
Drug groups > Antibacterial > DG01780  Extended spectrum penicillin > DG00527  Ticarcillin
Antimicrobials > Antibacterials > Cell wall biosynthesis inhibitor, beta-lactam > Extended spectrum penicillin

Comment
Same as: C07139
ATC code: J01CA13
Chemical structure group: DG00527

Cross-references
CAS: 34787-01-4
PubChem: 96025277
ChEBI: 9587
LigandBox: D08593
NIKKAJI: J17.850K
